MDM4: pathway-derived functional interactions
Reactome functional interaction network. Organism: Homo sapiens.

- MDM4 acts on [catalysis] DYRK2, JMY.
- MDM4 is acted on by [catalysis, inhibition, same complex, shared input] MDM2, TP53.
- MDM4 is acted on by [catalysis] CHEK2.
- MDM4 is acted on by [expression control] CEBPB, EP300, SP2, TCF7L2.
- MDM4 is functionally linked, without direction, to [activation, catalysis, inhibition] ATM.
- MDM4 is functionally linked, without direction, to [catalysis, inhibition, shared input] RPS27A, UBA52, UBB, UBC.
- MDM4 is functionally linked, without direction, to [same complex, same reaction, shared input] CDKN2A.
- MDM4 is functionally linked, without direction, to [same complex, shared input] USP2.
- MDM4 is functionally linked, without direction, to [same complex] USP7.
- MDM4 is inhibited by (-) [inhibition] PHF20.